CCDC88B (coiled-coil domain containing 88B)
Signalling relations curated in SPIKE. Organism: Homo sapiens.

- Interacts with: SLC38A3 (Y2H) [PMID 14667819]; PBX2 (Y2H) [PMID 17145710]; PLEKHA5 (Y2H) [PMID 20936779]